PPP3CA: innate immunity interactions
Curated in InnateDB. Organism: Homo sapiens.

ADRB2 physically associates with PPP3CA (physical association). coimmunoprecipitation, epithelial cell, carcinoma cell, PMID 9880537